Heme O biosynthesis in Rickettsia bellii (strain RML369-C)

Class: Porphyrin-containing compound metabolism

Sub-pathway: heme O from protoheme
Step 1 of 1: Protoheme IX farnesyltransferase, gene ctaB (RBE_0840), UniProt Q1RI93, EC 2.5.1.141
  heme b + (2E,6E)-farnesyl diphosphate + H2O = Fe(II)-heme o + diphosphate [RHEA:28070]
  Location: Cell membrane; Multi-pass membrane protein
  Function: Converts protoheme IX and farnesyl diphosphate to heme O.
  Evidence for the pathway: by sequence model
